MNXR131821: 6-phospho-beta-glucosidase

Reaction: D-glucose (MNXM1364061) + D-glucose 6-phosphate (MNXM1364111) = Gentiobiose 6-phosphate (MNXM167801) + H2O (WATER)
Not balanced or not checked.
Compounds:
- D-glucose (MNXM1364061; chebi:4167), C6H12O6, charge 0, SMILES OC[C@H]1OC(O)[C@H](O)[C@@H](O)[C@@H]1O
- D-glucose 6-phosphate (MNXM1364111; chebi:61548), C6H11O9P, charge -2, SMILES O=P([O-])([O-])OC[C@H]1OC(O)[C@H](O)[C@@H](O)[C@@H]1O
- Gentiobiose 6-phosphate (MNXM167801; sabiorkM:28516)
- H2O (WATER; mnx:WATER), H2O, charge 0, SMILES [H]O[H]
EC numbers: 3.2.1.86 (6-phospho-beta-glucosidase)

The same reaction in each source database:
- SABIO-RK 13184: H2O + Gentiobiose 6-phosphate = D-Glucose 6-phosphate + D-Glucose
